Aryl Hydrocarbon Receptor Activation in Inflammatory Chronic Skin Diseases
Role of Aryl Hydrocarbon Receptor Activation in Inflammatory Chronic Skin Diseases. Maddalena Napolitano, et al. Cells. 2021 Dec;10(12):3559. PMC8700074, F1

Canonical and non-canonical signaling pathways activated by AhR. In canonical pathways upon ligand-binding by either exogenous or endogenous agonists, AhR undergoes conformational changes leading to the dissociation of p23 and XAP2 with consequent translocation in the nucleus and formation of a AhR:ARNT heterodimer. The AhR:ARNT complex binds to upstream regulatory regions of its target genes which contain canonical aryl hydrocarbon XRE elements. In non-canonical pathway ligand-AhR complex can interact directly with sites distinct from the consensus XRE.

Text mining of the figure suggests these Homo sapiens genes: AHR, ARNT, CYP1A1, AHRR, KLF6, REL
